SynGO synapse annotation of Myo9a
Organism: Mus musculus
Type: Gene Ontology causal activity model
Rationale: Discussion: -Literal: " Altogether, these observations strongly suggest that both the amplitude and frequency of mEPSCs reflect postsynaptic AMPAR enrichment (Stein et al., 2003) and highlight a Myo9a- specific role in determining the molecular structure of the PSD" 20/4/2018 Pim Fig.3: "Myo9a+/- mice displayed increased GluA2 and PSD95 expression levels and increased AMPAR surface content" Fig.4: "Myo9a haploinsufficiency affected basal AMPAR transmission and impaired LTP". Experimental description: Methods section: "Electron Microscopy" - Literal: " Mice were anesthetized by an intraperitoneal injection of 10 mg/ml avertine and transcardially perfused with 2.5% glutaraldehyde a..."
Gene products: Myo9a

Annotated activities:
1. activity of Myo9a [cell fractionation, electron microscopy, field potential recording, knockout, patch-clamp recording, qualitative western immunoblotting: PMID 26834556]
   part of: postsynaptic specialization organization (occurs in Schaffer collateral - CA1 synapse) [PMID 26834556]